1-deoxy-D-xylulose-5-phosphate synthase
Rhea reaction RHEA:12605 (part 1 of 2)

Enzyme classification: EC 2.2.1.7, 1-deoxy-D-xylulose-5-phosphate synthase
Equation: D-glyceraldehyde 3-phosphate + pyruvate + H(+) = 1-deoxy-D-xylulose 5-phosphate + CO2
Left side:
- D-glyceraldehyde 3-phosphate [D-glyceraldehyde 3-phosphate(2−)]: CHEBI:59776; formula C3H5O6P, charge -2; SMILES O=C[C@H](O)COP(=O)([O-])[O-]
- pyruvate: CHEBI:15361; formula C3H3O3, charge -1; SMILES CC(=O)C(=O)[O-]
- H(+) [hydron]: CHEBI:15378; formula H, charge 1; SMILES [H+]
Right side:
- 1-deoxy-D-xylulose 5-phosphate [1-deoxy-D-xylulose 5-phosphate(2−)]: CHEBI:57792; formula C5H9O7P, charge -2; SMILES CC(=O)[C@@H](O)[C@H](O)COP(=O)([O-])[O-]
- CO2 [carbon dioxide]: CHEBI:16526; formula CO2, charge 0; SMILES O=C=O
Reaction SMILES (left to right): [H]C(=O)[C@H](O)COP(=O)([O-])[O-].CC(=O)C(=O)[O-].[H+]>>CC(=O)[C@@H](O)[C@H](O)COP(=O)([O-])[O-].O=C=O
Status: approved, chemically balanced.
Gene Ontology function: GO:0008661 1-deoxy-D-xylulose-5-phosphate synthase activity
Cross-references: EcoCyc DXS-RXN; MetaCyc DXS-RXN; KEGG R05636

Enzymes curated in Swiss-Prot (524 proteins, 512 organisms):
- Arabidopsis thaliana (Mouse-ear cress): DXS, 1-deoxy-D-xylulose-5-phosphate synthase, chloroplastic (Q38854; physiological direction left-to-right; experimental; PMID:10982425)
- Escherichia coli (strain K12): dxs, 1-deoxy-D-xylulose-5-phosphate synthase (P77488; physiological direction left-to-right; experimental; PMID:9371765, PMID:9482846)
- Acaryochloris marina (strain MBIC 11017): dxs, 1-deoxy-D-xylulose-5-phosphate synthase (B0C8J3; by sequence model)
- Acidobacterium capsulatum (strain ATCC 51196 / DSM 11244 / BCRC 80197 / JCM 7670 / NBRC 15755 / NCIMB 13165 / 161): dxs, 1-deoxy-D-xylulose-5-phosphate synthase (C1F3C4; by sequence model)
- Acidovorax ebreus (strain TPSY) (Diaphorobacter sp. (strain TPSY)): dxs, 1-deoxy-D-xylulose-5-phosphate synthase (B9MEU8; by sequence model)
- Acidovorax sp. (strain JS42): dxs, 1-deoxy-D-xylulose-5-phosphate synthase (A1W4U9; by sequence model)
- Acinetobacter baumannii (strain AYE): dxs, 1-deoxy-D-xylulose-5-phosphate synthase (B0V710; by sequence model)
- Acinetobacter baumannii (strain SDF): dxs, 1-deoxy-D-xylulose-5-phosphate synthase (B0VQB8; by sequence model)
- Acinetobacter baylyi (strain ATCC 33305 / BD413 / ADP1): dxs, 1-deoxy-D-xylulose-5-phosphate synthase (Q6F7N5; by sequence model)
- Actinobacillus pleuropneumoniae serotype 3 (strain JL03): dxs, 1-deoxy-D-xylulose-5-phosphate synthase (B0BSL0; by sequence model)
- Actinobacillus pleuropneumoniae serotype 5b (strain L20): dxs, 1-deoxy-D-xylulose-5-phosphate synthase (A3MYS9; by sequence model)
- Actinobacillus pleuropneumoniae serotype 7 (strain AP76): dxs, 1-deoxy-D-xylulose-5-phosphate synthase (B3H050; by sequence model)
- Aeromonas hydrophila subsp. hydrophila (strain ATCC 7966 / DSM 30187 / BCRC 13018 / CCUG 14551 / JCM 1027 / KCTC 2358 / NCIMB 9240 / NCTC 8049): dxs, 1-deoxy-D-xylulose-5-phosphate synthase (A0KNF9; by sequence model)
- Aeromonas salmonicida (strain A449): dxs, 1-deoxy-D-xylulose-5-phosphate synthase (A4SJP9; by sequence model)
- Agrobacterium fabrum (strain C58 / ATCC 33970) (Agrobacterium tumefaciens (strain C58)): dxs, 1-deoxy-D-xylulose-5-phosphate synthase (Q8UHD7; by sequence model)
- Albidiferax ferrireducens (strain ATCC BAA-621 / DSM 15236 / T118) (Rhodoferax ferrireducens): dxs, 1-deoxy-D-xylulose-5-phosphate synthase (Q21UG7; by sequence model)
- Alcanivorax borkumensis (strain ATCC 700651 / DSM 11573 / NCIMB 13689 / SK2): dxs, 1-deoxy-D-xylulose-5-phosphate synthase (Q0VMI4; by sequence model)
- Aliarcobacter butzleri (strain RM4018) (Arcobacter butzleri): dxs, 1-deoxy-D-xylulose-5-phosphate synthase (A8EWN0; by sequence model)
- Aliivibrio fischeri (strain ATCC 700601 / ES114) (Vibrio fischeri): dxs, 1-deoxy-D-xylulose-5-phosphate synthase (Q5E6Z0; by sequence model)
- Aliivibrio fischeri (strain MJ11) (Vibrio fischeri): dxs, 1-deoxy-D-xylulose-5-phosphate synthase (B5FBG6; by sequence model)
- Aliivibrio salmonicida (strain LFI1238) (Vibrio salmonicida (strain LFI1238)): dxs, 1-deoxy-D-xylulose-5-phosphate synthase (B6EIA7; by sequence model)
- Alkalilimnicola ehrlichii (strain ATCC BAA-1101 / DSM 17681 / MLHE-1): dxs, 1-deoxy-D-xylulose-5-phosphate synthase (Q0A8V7; by sequence model)
- Alkaliphilus oremlandii (strain OhILAs) (Clostridium oremlandii (strain OhILAs)): dxs, 1-deoxy-D-xylulose-5-phosphate synthase (A8MFI7; by sequence model)
- Alteromonas mediterranea (strain DSM 17117 / CIP 110805 / LMG 28347 / Deep ecotype): dxs, 1-deoxy-D-xylulose-5-phosphate synthase (B4RVY8; by sequence model)
- Anaeromyxobacter dehalogenans (strain 2CP-C): dxs, 1-deoxy-D-xylulose-5-phosphate synthase (Q2IPZ2; by sequence model)
- Anaeromyxobacter dehalogenans (strain ATCC BAA-258 / DSM 21875 / 2CP-1): dxs, 1-deoxy-D-xylulose-5-phosphate synthase (B8JFY1; by sequence model)
- Anaeromyxobacter sp. (strain Fw109-5): dxs, 1-deoxy-D-xylulose-5-phosphate synthase (A7H9E8; by sequence model)
- Anaeromyxobacter sp. (strain K): dxs, 1-deoxy-D-xylulose-5-phosphate synthase (B4UHF5; by sequence model)
- Aquifex aeolicus (strain VF5): dxs, 1-deoxy-D-xylulose-5-phosphate synthase (O67036; by sequence model)
- Aromatoleum aromaticum (strain DSM 19018 / LMG 30748 / EbN1) (Azoarcus sp. (strain EbN1)): dxs, 1-deoxy-D-xylulose-5-phosphate synthase (Q5P228; by sequence model)
- Arthrobacter sp. (strain FB24): dxs, 1-deoxy-D-xylulose-5-phosphate synthase (A0JVG9; by sequence model)
- Azoarcus olearius: dxs, 1-deoxy-D-xylulose-5-phosphate synthase (A1K4R0; by sequence model)
- Azobacteroides pseudotrichonymphae genomovar. CFP2: dxs, 1-deoxy-D-xylulose-5-phosphate synthase (B6YRV5; by sequence model)
- Azorhizobium caulinodans (strain ATCC 43989 / DSM 5975 / JCM 20966 / LMG 6465 / NBRC 14845 / NCIMB 13405 / ORS 571): dxs, 1-deoxy-D-xylulose-5-phosphate synthase (A8IBS1; by sequence model)
- Bacillus anthracis: dxs, 1-deoxy-D-xylulose-5-phosphate synthase (Q81M54; by sequence model)
- Bacillus anthracis (strain A0248): dxs, 1-deoxy-D-xylulose-5-phosphate synthase (C3P7V6; by sequence model)
- Bacillus anthracis (strain CDC 684 / NRRL 3495): dxs, 1-deoxy-D-xylulose-5-phosphate synthase (C3LJV1; by sequence model)
- Bacillus cereus (strain AH187): dxs, 1-deoxy-D-xylulose-5-phosphate synthase (B7HNU0; by sequence model)
- Bacillus cereus (strain AH820): dxs, 1-deoxy-D-xylulose-5-phosphate synthase (B7JM28; by sequence model)
- Bacillus cereus (strain ATCC 10987 / NRS 248): dxs, 1-deoxy-D-xylulose-5-phosphate synthase (Q731B7; by sequence model)
- Bacillus cereus (strain ATCC 14579 / DSM 31 / CCUG 7414 / JCM 2152 / NBRC 15305 / NCIMB 9373 / NCTC 2599 / NRRL B-3711): dxs, 1-deoxy-D-xylulose-5-phosphate synthase (Q818R9; by sequence model)
- Bacillus cereus (strain B4264): dxs, 1-deoxy-D-xylulose-5-phosphate synthase (B7HB48; by sequence model)
- Bacillus cereus (strain G9842): dxs, 1-deoxy-D-xylulose-5-phosphate synthase (B7IXG8; by sequence model)
- Bacillus cereus (strain ZK / E33L): dxs, 1-deoxy-D-xylulose-5-phosphate synthase (Q635A7; by sequence model)
- Bacillus cytotoxicus (strain DSM 22905 / CIP 110041 / 391-98 / NVH 391-98): dxs, 1-deoxy-D-xylulose-5-phosphate synthase (A7GSJ5; by sequence model)
- Bacillus licheniformis (strain ATCC 14580 / DSM 13 / JCM 2505 / CCUG 7422 / NBRC 12200 / NCIMB 9375 / NCTC 10341 / NRRL NRS-1264 / Gibson 46): dxs, 1-deoxy-D-xylulose-5-phosphate synthase (Q65HJ2; by sequence model)
- Bacillus mycoides (strain KBAB4) (Bacillus weihenstephanensis): dxs, 1-deoxy-D-xylulose-5-phosphate synthase (A9VGD1; by sequence model)
- Bacillus pumilus (strain SAFR-032): dxs, 1-deoxy-D-xylulose-5-phosphate synthase (A8FF11; by sequence model)
- Bacillus subtilis (strain 168): dxs, 1-deoxy-D-xylulose-5-phosphate synthase (P54523; by sequence model)
- Bacillus thuringiensis subsp. konkukian (strain 97-27): dxs, 1-deoxy-D-xylulose-5-phosphate synthase (Q6HDY8; by sequence model)
- Bacillus velezensis (strain DSM 23117 / BGSC 10A6 / LMG 26770 / FZB42) (Bacillus amyloliquefaciens subsp. plantarum): dxs, 1-deoxy-D-xylulose-5-phosphate synthase (A7Z6J5; by sequence model)
- Bacteroides fragilis (strain ATCC 25285 / DSM 2151 / CCUG 4856 / JCM 11019 / LMG 10263 / NCTC 9343 / Onslow / VPI 2553 / EN-2): dxs, 1-deoxy-D-xylulose-5-phosphate synthase (Q5LH44; by sequence model)
- Bacteroides fragilis (strain YCH46): dxs, 1-deoxy-D-xylulose-5-phosphate synthase (Q64Y02; by sequence model)
- Bacteroides thetaiotaomicron (strain ATCC 29148 / DSM 2079 / JCM 5827 / CCUG 10774 / NCTC 10582 / VPI-5482 / E50): dxs, 1-deoxy-D-xylulose-5-phosphate synthase (Q8A0C2; by sequence model)
- Bartonella bacilliformis (strain ATCC 35685 / KC583 / Herrer 020/F12,63): dxs, 1-deoxy-D-xylulose-5-phosphate synthase (A1URW6; by sequence model)
- Bartonella henselae (strain ATCC 49882 / DSM 28221 / CCUG 30454 / Houston 1) (Rochalimaea henselae): dxs, 1-deoxy-D-xylulose-5-phosphate synthase (Q6G4D1; by sequence model)
- Bartonella quintana (strain Toulouse) (Rochalimaea quintana): dxs, 1-deoxy-D-xylulose-5-phosphate synthase (Q6G0D4; by sequence model)
- Bartonella tribocorum (strain DSM 28219 / CCUG 45778 / CIP 105476 / IBS 506): dxs, 1-deoxy-D-xylulose-5-phosphate synthase (A9IQP2; by sequence model)
- Baumannia cicadellinicola subsp. Homalodisca coagulata: dxs, 1-deoxy-D-xylulose-5-phosphate synthase (Q1LTI9; by sequence model)
- Beijerinckia indica subsp. indica (strain ATCC 9039 / DSM 1715 / NCIMB 8712): dxs, 1-deoxy-D-xylulose-5-phosphate synthase (B2IDK3; by sequence model)
- Blochmanniella floridana: dxs, 1-deoxy-D-xylulose-5-phosphate synthase (Q7VRH9; by sequence model)
- Blochmanniella pennsylvanica (strain BPEN): dxs, 1-deoxy-D-xylulose-5-phosphate synthase (Q493G7; by sequence model)
- Bordetella avium (strain 197N): dxs, 1-deoxy-D-xylulose-5-phosphate synthase (Q2KZ15; by sequence model)
- Bordetella bronchiseptica (strain ATCC BAA-588 / NCTC 13252 / RB50) (Alcaligenes bronchisepticus): dxs, 1-deoxy-D-xylulose-5-phosphate synthase (Q7WL37; by sequence model)
- Bordetella parapertussis (strain 12822 / ATCC BAA-587 / NCTC 13253): dxs, 1-deoxy-D-xylulose-5-phosphate synthase (Q7W7Q0; by sequence model)
- Bordetella pertussis (strain Tohama I / ATCC BAA-589 / NCTC 13251): dxs, 1-deoxy-D-xylulose-5-phosphate synthase (Q7VV87; by sequence model)
- Bordetella petrii (strain ATCC BAA-461 / DSM 12804 / CCUG 43448 / CIP 107267 / Se-1111R): dxs, 1-deoxy-D-xylulose-5-phosphate synthase (A9ITB0; by sequence model)
- Bradyrhizobium diazoefficiens (strain JCM 10833 / BCRC 13528 / IAM 13628 / NBRC 14792 / USDA 110): dxs, 1-deoxy-D-xylulose-5-phosphate synthase (Q89RW1; by sequence model)
- Bradyrhizobium sp. (strain BTAi1 / ATCC BAA-1182): dxs, 1-deoxy-D-xylulose-5-phosphate synthase (A5EEQ0; by sequence model)
- Bradyrhizobium sp. (strain ORS 278): dxs, 1-deoxy-D-xylulose-5-phosphate synthase (A4YQ36; by sequence model)
- Brevibacillus brevis (strain 47 / JCM 6285 / NBRC 100599): dxs, 1-deoxy-D-xylulose-5-phosphate synthase (C0ZC10; by sequence model)
- Brucella abortus (strain 2308): dxs, 1-deoxy-D-xylulose-5-phosphate synthase (Q2YMF0; by sequence model)
- Brucella abortus (strain S19): dxs, 1-deoxy-D-xylulose-5-phosphate synthase (B2S9T6; by sequence model)
- Brucella abortus biovar 1 (strain 9-941): dxs, 1-deoxy-D-xylulose-5-phosphate synthase (Q57ET1; by sequence model)
- Brucella anthropi (strain ATCC 49188 / DSM 6882 / CCUG 24695 / JCM 21032 / LMG 3331 / NBRC 15819 / NCTC 12168 / Alc 37) (Ochrobactrum anthropi): dxs, 1-deoxy-D-xylulose-5-phosphate synthase (A6WWC4; by sequence model)
- Brucella canis (strain ATCC 23365 / NCTC 10854 / RM-666): dxs, 1-deoxy-D-xylulose-5-phosphate synthase (A9M8W0; by sequence model)
- Brucella melitensis biotype 1 (strain ATCC 23456 / CCUG 17765 / NCTC 10094 / 16M): dxs, 1-deoxy-D-xylulose-5-phosphate synthase (Q8YFM2; by sequence model)
- Brucella melitensis biotype 2 (strain ATCC 23457): dxs, 1-deoxy-D-xylulose-5-phosphate synthase (C0RHE3; by sequence model)
- Brucella ovis (strain ATCC 25840 / 63/290 / NCTC 10512): dxs, 1-deoxy-D-xylulose-5-phosphate synthase (A5VP09; by sequence model)
- Brucella suis (strain ATCC 23445 / NCTC 10510): dxs, 1-deoxy-D-xylulose-5-phosphate synthase (B0CKC0; by sequence model)
- Brucella suis biovar 1 (strain 1330): dxs, 1-deoxy-D-xylulose-5-phosphate synthase (Q8G292; by sequence model)
- Buchnera aphidicola subsp. Acyrthosiphon pisum (strain 5A): dxs, 1-deoxy-D-xylulose-5-phosphate synthase (B8D9P1; by sequence model)
- Buchnera aphidicola subsp. Acyrthosiphon pisum (strain APS) (Acyrthosiphon pisum symbiotic bacterium): dxs, 1-deoxy-D-xylulose-5-phosphate synthase (P57536; by sequence model)
- Buchnera aphidicola subsp. Acyrthosiphon pisum (strain Tuc7): dxs, 1-deoxy-D-xylulose-5-phosphate synthase (B8D7Z3; by sequence model)
- Buchnera aphidicola subsp. Schizaphis graminum (strain Sg): dxs, 1-deoxy-D-xylulose-5-phosphate synthase (Q8K9A1; by sequence model)
- Burkholderia ambifaria (strain ATCC BAA-244 / DSM 16087 / CCUG 44356 / LMG 19182 / AMMD) (Burkholderia cepacia (strain AMMD)): dxs, 1-deoxy-D-xylulose-5-phosphate synthase (Q0BAL8; by sequence model)
- Burkholderia ambifaria (strain MC40-6): dxs, 1-deoxy-D-xylulose-5-phosphate synthase (B1Z1G2; by sequence model)
- Burkholderia cenocepacia (strain ATCC BAA-245 / DSM 16553 / LMG 16656 / NCTC 13227 / J2315 / CF5610) (Burkholderia cepacia (strain J2315)): dxs, 1-deoxy-D-xylulose-5-phosphate synthase (B4EN29; by sequence model)
- Burkholderia cenocepacia (strain HI2424): dxs, 1-deoxy-D-xylulose-5-phosphate synthase (A0AYZ0; by sequence model)
- Burkholderia lata (strain ATCC 17760 / DSM 23089 / LMG 22485 / NCIMB 9086 / R18194 / 383): dxs, 1-deoxy-D-xylulose-5-phosphate synthase (Q393P4; by sequence model)
- Burkholderia mallei (strain ATCC 23344): dxs, 1-deoxy-D-xylulose-5-phosphate synthase (Q62DU1; by sequence model)
- Burkholderia orbicola (strain AU 1054): dxs, 1-deoxy-D-xylulose-5-phosphate synthase (Q1BLY7; by sequence model)
- Burkholderia orbicola (strain MC0-3): dxs, 1-deoxy-D-xylulose-5-phosphate synthase (B1K3S9; by sequence model)
- Burkholderia pseudomallei (strain 1106a): dxs, 1-deoxy-D-xylulose-5-phosphate synthase (A3P7W4; by sequence model)
- Burkholderia pseudomallei (strain 1710b): dxs, 1-deoxy-D-xylulose-5-phosphate synthase (Q3JKA3; by sequence model)
- Burkholderia pseudomallei (strain 668): dxs, 1-deoxy-D-xylulose-5-phosphate synthase (A3NMF6; by sequence model)
- Burkholderia pseudomallei (strain K96243): dxs, 1-deoxy-D-xylulose-5-phosphate synthase (Q63JF4; by sequence model)
- Burkholderia thailandensis (strain ATCC 700388 / DSM 13276 / CCUG 48851 / CIP 106301 / E264): dxs, 1-deoxy-D-xylulose-5-phosphate synthase (Q2T7N5; by sequence model)
- Caldanaerobacter subterraneus subsp. tengcongensis (strain DSM 15242 / JCM 11007 / NBRC 100824 / MB4) (Thermoanaerobacter tengcongensis): dxs, 1-deoxy-D-xylulose-5-phosphate synthase (Q8RAC5; by sequence model)
- Campylobacter fetus subsp. fetus (strain 82-40): dxs, 1-deoxy-D-xylulose-5-phosphate synthase (A0RMN5; by sequence model)
- Campylobacter hominis (strain ATCC BAA-381 / DSM 21671 / CCUG 45161 / LMG 19568 / NCTC 13146 / CH001A): dxs, 1-deoxy-D-xylulose-5-phosphate synthase (A7I2V7; by sequence model)
- Campylobacter jejuni (strain RM1221): dxs, 1-deoxy-D-xylulose-5-phosphate synthase (Q5HWF0; by sequence model)
- Campylobacter jejuni subsp. doylei (strain ATCC BAA-1458 / RM4099 / 269.97): dxs, 1-deoxy-D-xylulose-5-phosphate synthase (A7H552; by sequence model)
- Campylobacter jejuni subsp. jejuni serotype O:2 (strain ATCC 700819 / NCTC 11168): dxs, 1-deoxy-D-xylulose-5-phosphate synthase (Q9PIH8; by sequence model)
- Campylobacter jejuni subsp. jejuni serotype O:23/36 (strain 81-176): dxs, 1-deoxy-D-xylulose-5-phosphate synthase (A1VY40; by sequence model)
- Campylobacter jejuni subsp. jejuni serotype O:6 (strain 81116 / NCTC 11828): dxs, 1-deoxy-D-xylulose-5-phosphate synthase (A8FKB0; by sequence model)
- Cannabis sativa (Hemp) (Marijuana): DXS1, 1-deoxy-D-xylulose-5-phosphate synthase 1, chloroplastic (A0A7J6EK66; physiological direction left-to-right; by similarity); DXS2, 1-deoxy-D-xylulose-5-phosphate synthase 2, chloroplastic (A0A803PDZ0; physiological direction left-to-right; by similarity)
- Capsicum annuum (Capsicum pepper): TKT2, Probable 1-deoxy-D-xylulose-5-phosphate synthase, chloroplastic (O78328)
- Carboxydothermus hydrogenoformans (strain ATCC BAA-161 / DSM 6008 / Z-2901): dxs, 1-deoxy-D-xylulose-5-phosphate synthase (Q3AAN0; by sequence model)
- Caulobacter sp. (strain K31): dxs, 1-deoxy-D-xylulose-5-phosphate synthase (B0T3X7; by sequence model)
- Caulobacter vibrioides (strain ATCC 19089 / CIP 103742 / CB 15) (Caulobacter crescentus): dxs, 1-deoxy-D-xylulose-5-phosphate synthase (Q9A6M5; by sequence model)
- Caulobacter vibrioides (strain NA1000 / CB15N) (Caulobacter crescentus): dxs, 1-deoxy-D-xylulose-5-phosphate synthase (B8GXC4; by sequence model)
- Cellvibrio japonicus (strain Ueda107) (Pseudomonas fluorescens subsp. cellulosa): dxs, 1-deoxy-D-xylulose-5-phosphate synthase (B3PF22; by sequence model)
- Cereibacter sphaeroides (strain ATCC 17023 / DSM 158 / JCM 6121 / CCUG 31486 / LMG 2827 / NBRC 12203 / NCIMB 8253 / ATH 2.4.1.) (Rhodobacter sphaeroides): dxs2, 1-deoxy-D-xylulose-5-phosphate synthase 2 (Q3IYR6; by sequence model); dxs1, 1-deoxy-D-xylulose-5-phosphate synthase 1 (Q3J1A8; by sequence model)
- Chelativorans sp. (strain BNC1): dxs, 1-deoxy-D-xylulose-5-phosphate synthase (Q11KE0; by sequence model)
- Chlamydia abortus (strain DSM 27085 / S26/3) (Chlamydophila abortus): dxs, 1-deoxy-D-xylulose-5-phosphate synthase (Q5L6H4; by sequence model)
- Chlamydia caviae (strain ATCC VR-813 / DSM 19441 / 03DC25 / GPIC) (Chlamydophila caviae): dxs, 1-deoxy-D-xylulose-5-phosphate synthase (Q823V1; by sequence model)
- Chlamydia felis (strain Fe/C-56) (Chlamydophila felis): dxs, 1-deoxy-D-xylulose-5-phosphate synthase (Q253R7; by sequence model)
- Chlamydia muridarum (strain MoPn / Nigg): dxs, 1-deoxy-D-xylulose-5-phosphate synthase (Q9PK62; by sequence model)
- Chlamydia pneumoniae (Chlamydophila pneumoniae): dxs, 1-deoxy-D-xylulose-5-phosphate synthase (Q9Z6J9; by sequence model)
- Chlamydia trachomatis serovar A (strain ATCC VR-571B / DSM 19440 / HAR-13): dxs, 1-deoxy-D-xylulose-5-phosphate synthase (Q3KM28; by sequence model)
- Chlamydia trachomatis serovar D (strain ATCC VR-885 / DSM 19411 / UW-3/Cx): dxs, 1-deoxy-D-xylulose-5-phosphate synthase (O84335; by sequence model)
- Chlamydia trachomatis serovar L2 (strain ATCC VR-902B / DSM 19102 / 434/Bu): dxs, 1-deoxy-D-xylulose-5-phosphate synthase (B0B7P9; by sequence model)
- Chlamydia trachomatis serovar L2b (strain UCH-1/proctitis): dxs, 1-deoxy-D-xylulose-5-phosphate synthase (B0BBW4; by sequence model)
- Chlorobaculum tepidum (strain ATCC 49652 / DSM 12025 / NBRC 103806 / TLS) (Chlorobium tepidum): dxs, 1-deoxy-D-xylulose-5-phosphate synthase (Q8KFI9; by sequence model)
- Chlorobium luteolum (strain DSM 273 / BCRC 81028 / 2530) (Pelodictyon luteolum): dxs, 1-deoxy-D-xylulose-5-phosphate synthase (Q3B5P3; by sequence model)
- Chlorobium phaeovibrioides (strain DSM 265 / 1930) (Prosthecochloris vibrioformis (strain DSM 265)): dxs, 1-deoxy-D-xylulose-5-phosphate synthase (A4SDG1; by sequence model)
- Chromobacterium violaceum (strain ATCC 12472 / DSM 30191 / JCM 1249 / CCUG 213 / NBRC 12614 / NCIMB 9131 / NCTC 9757 / MK): dxs, 1-deoxy-D-xylulose-5-phosphate synthase (Q7NUK5; by sequence model)
- Chromohalobacter israelensis (strain ATCC BAA-138 / DSM 3043 / CIP 106854 / NCIMB 13768 / 1H11) (Chromohalobacter salexigens): dxs, 1-deoxy-D-xylulose-5-phosphate synthase (Q1R1E5; by sequence model)
- Citrobacter koseri (strain ATCC BAA-895 / CDC 4225-83 / SGSC4696): dxs, 1-deoxy-D-xylulose-5-phosphate synthase (A8AK34; by sequence model)
- Clavibacter sepedonicus (Clavibacter michiganensis subsp. sepedonicus): dxs, 1-deoxy-D-xylulose-5-phosphate synthase (B0RC26; by sequence model)
- Clostridioides difficile (strain 630) (Peptoclostridium difficile): dxs, 1-deoxy-D-xylulose-5-phosphate synthase (Q18B68; by sequence model)
- Clostridium acetobutylicum (strain ATCC 824 / DSM 792 / JCM 1419 / IAM 19013 / LMG 5710 / NBRC 13948 / NRRL B-527 / VKM B-1787 / 2291 / W): dxs, 1-deoxy-D-xylulose-5-phosphate synthase (Q97HD5; by sequence model)
- Clostridium beijerinckii (strain ATCC 51743 / NCIMB 8052) (Clostridium acetobutylicum): dxs, 1-deoxy-D-xylulose-5-phosphate synthase (A6LU48; by sequence model)
- Clostridium botulinum (strain Alaska E43 / Type E3): dxs, 1-deoxy-D-xylulose-5-phosphate synthase (B2V4R3; by sequence model)
- Clostridium botulinum (strain Eklund 17B / Type B): dxs, 1-deoxy-D-xylulose-5-phosphate synthase (B2TRM5; by sequence model)
- Clostridium kluyveri (strain ATCC 8527 / DSM 555 / NBRC 12016 / NCIMB 10680 / K1): dxs, 1-deoxy-D-xylulose-5-phosphate synthase (A5N7J2; by sequence model)
- Clostridium kluyveri (strain NBRC 12016): dxs, 1-deoxy-D-xylulose-5-phosphate synthase (B9E104; by sequence model)
- Clostridium novyi (strain NT): dxs, 1-deoxy-D-xylulose-5-phosphate synthase (A0Q0A4; by sequence model)
- Clostridium perfringens (strain 13 / Type A): dxs, 1-deoxy-D-xylulose-5-phosphate synthase (Q8XJE1; by sequence model)
- Clostridium perfringens (strain ATCC 13124 / DSM 756 / JCM 1290 / NCIMB 6125 / NCTC 8237 / Type A): dxs, 1-deoxy-D-xylulose-5-phosphate synthase (Q0TPD8; by sequence model)
- Clostridium perfringens (strain SM101 / Type A): dxs, 1-deoxy-D-xylulose-5-phosphate synthase (Q0SS05; by sequence model)
- Clostridium tetani (strain Massachusetts / E88): dxs, 1-deoxy-D-xylulose-5-phosphate synthase (Q894H0; by sequence model)
- Colwellia psychrerythraea (strain 34H / ATCC BAA-681) (Vibrio psychroerythus): dxs, 1-deoxy-D-xylulose-5-phosphate synthase (Q487D3; by sequence model)
- Corynebacterium diphtheriae (strain ATCC 700971 / NCTC 13129 / Biotype gravis): dxs, 1-deoxy-D-xylulose-5-phosphate synthase (Q6NGV3; by sequence model)
- Corynebacterium efficiens (strain DSM 44549 / YS-314 / AJ 12310 / JCM 11189 / NBRC 100395): dxs, 1-deoxy-D-xylulose-5-phosphate synthase (Q8FPI2; by sequence model)
- Corynebacterium glutamicum (strain ATCC 13032 / DSM 20300 / JCM 1318 / BCRC 11384 / CCUG 27702 / LMG 3730 / NBRC 12168 / NCIMB 10025 / NRRL B-2784 / 534): dxs, 1-deoxy-D-xylulose-5-phosphate synthase (Q8NPB2; by sequence model)
- Corynebacterium glutamicum (strain R): dxs, 1-deoxy-D-xylulose-5-phosphate synthase (A4QEQ9; by sequence model)
- Corynebacterium jeikeium (strain K411): dxs, 1-deoxy-D-xylulose-5-phosphate synthase (Q4JVB5; by sequence model)
- Crocosphaera subtropica (strain ATCC 51142 / BH68) (Cyanothece sp. (strain ATCC 51142)): dxs, 1-deoxy-D-xylulose-5-phosphate synthase (B1WWM7; by sequence model)
- Cronobacter sakazakii (strain ATCC BAA-894) (Enterobacter sakazakii): dxs, 1-deoxy-D-xylulose-5-phosphate synthase (A7MFG0; by sequence model)
- Cupriavidus metallidurans (strain ATCC 43123 / DSM 2839 / NBRC 102507 / CH34) (Ralstonia metallidurans): dxs, 1-deoxy-D-xylulose-5-phosphate synthase (Q1LK34; by sequence model)
- Cupriavidus necator (strain ATCC 17699 / DSM 428 / KCTC 22496 / NCIMB 10442 / H16 / Stanier 337) (Ralstonia eutropha): dxs, 1-deoxy-D-xylulose-5-phosphate synthase (Q0K860; by sequence model)
- Cupriavidus pinatubonensis (strain JMP 134 / LMG 1197) (Cupriavidus necator (strain JMP 134)): dxs, 1-deoxy-D-xylulose-5-phosphate synthase (Q474C2; by sequence model)
- Cupriavidus taiwanensis (strain DSM 17343 / BCRC 17206 / CCUG 44338 / CIP 107171 / LMG 19424 / R1) (Ralstonia taiwanensis (strain LMG 19424)): dxs, 1-deoxy-D-xylulose-5-phosphate synthase (B3R5H4; by sequence model)
- Cutibacterium acnes (strain DSM 16379 / KPA171202) (Propionibacterium acnes): dxs, 1-deoxy-D-xylulose-5-phosphate synthase (Q6A8V3; by sequence model)
- Cyanothece sp. (strain PCC 7425 / ATCC 29141): dxs, 1-deoxy-D-xylulose-5-phosphate synthase (B8HWL8; by sequence model)
- Cytophaga hutchinsonii (strain ATCC 33406 / DSM 1761 / CIP 103989 / NBRC 15051 / NCIMB 9469 / D465): dxs, 1-deoxy-D-xylulose-5-phosphate synthase (Q11NY7; by sequence model)
- Dechloromonas aromatica (strain RCB): dxs, 1-deoxy-D-xylulose-5-phosphate synthase (Q47BJ0; by sequence model)
- Dehalococcoides mccartyi (strain ATCC BAA-2100 / JCM 16839 / KCTC 5957 / BAV1): dxs, 1-deoxy-D-xylulose-5-phosphate synthase (A5FRB9; by sequence model)
- Dehalococcoides mccartyi (strain ATCC BAA-2266 / KCTC 15142 / 195) (Dehalococcoides ethenogenes (strain 195)): dxs, 1-deoxy-D-xylulose-5-phosphate synthase (Q3Z8G9; by sequence model)
- Dehalococcoides mccartyi (strain CBDB1): dxs, 1-deoxy-D-xylulose-5-phosphate synthase (Q3ZXC2; by sequence model)
- Deinococcus geothermalis (strain DSM 11300 / CIP 105573 / AG-3a): dxs, 1-deoxy-D-xylulose-5-phosphate synthase (Q1IZP0; by sequence model)
- Deinococcus radiodurans (strain ATCC 13939 / DSM 20539 / JCM 16871 / CCUG 27074 / LMG 4051 / NBRC 15346 / NCIMB 9279 / VKM B-1422 / R1): dxs, 1-deoxy-D-xylulose-5-phosphate synthase (Q9RUB5)
- Desulfitobacterium hafniense (strain DSM 10664 / DCB-2): dxs, 1-deoxy-D-xylulose-5-phosphate synthase (B8FQ45; by sequence model)
- Desulfitobacterium hafniense (strain Y51): dxs, 1-deoxy-D-xylulose-5-phosphate synthase (Q24V05; by sequence model)
- Desulforudis audaxviator (strain MP104C): dxs, 1-deoxy-D-xylulose-5-phosphate synthase (B1I3J6; by sequence model)
- Desulfotalea psychrophila (strain LSv54 / DSM 12343): dxs, 1-deoxy-D-xylulose-5-phosphate synthase (Q6AJQ1; by sequence model)
- Dictyoglomus thermophilum (strain ATCC 35947 / DSM 3960 / H-6-12): dxs, 1-deoxy-D-xylulose-5-phosphate synthase (B5YE06; by sequence model)
- Dictyoglomus turgidum (strain DSM 6724 / Z-1310): dxs, 1-deoxy-D-xylulose-5-phosphate synthase (B8E247; by sequence model)
- Ectopseudomonas mendocina (strain ymp) (Pseudomonas mendocina): dxs, 1-deoxy-D-xylulose-5-phosphate synthase (A4XZ25; by sequence model)
- Edwardsiella ictaluri (strain 93-146): dxs, 1-deoxy-D-xylulose-5-phosphate synthase (C5BCH9; by sequence model)
- Enterobacter sp. (strain 638): dxs, 1-deoxy-D-xylulose-5-phosphate synthase (A4W791; by sequence model)
- Erwinia tasmaniensis (strain DSM 17950 / CFBP 7177 / CIP 109463 / NCPPB 4357 / Et1/99): dxs, 1-deoxy-D-xylulose-5-phosphate synthase (B2VHS3; by sequence model)
- Erythrobacter litoralis (strain HTCC2594): dxs, 1-deoxy-D-xylulose-5-phosphate synthase (Q2N6U5; by sequence model)
- Escherichia coli (strain 55989 / EAEC): dxs, 1-deoxy-D-xylulose-5-phosphate synthase (B7L654; by sequence model)
- Escherichia coli (strain ATCC 8739 / DSM 1576 / NBRC 3972 / NCIMB 8545 / WDCM 00012 / Crooks): dxs, 1-deoxy-D-xylulose-5-phosphate synthase (B1J029; by sequence model)
- Escherichia coli (strain K12 / DH10B): dxs, 1-deoxy-D-xylulose-5-phosphate synthase (B1XF08; by sequence model)
- Escherichia coli (strain K12 / MC4100 / BW2952): dxs, 1-deoxy-D-xylulose-5-phosphate synthase (C4ZTH7; by sequence model)
- Escherichia coli (strain SE11): dxs, 1-deoxy-D-xylulose-5-phosphate synthase (B6HZM1; by sequence model)
- Escherichia coli (strain SMS-3-5 / SECEC): dxs, 1-deoxy-D-xylulose-5-phosphate synthase (B1LJH0; by sequence model)
- Escherichia coli (strain UTI89 / UPEC): dxs, 1-deoxy-D-xylulose-5-phosphate synthase (Q1RFC0; by sequence model)
- Escherichia coli O127:H6 (strain E2348/69 / EPEC): dxs, 1-deoxy-D-xylulose-5-phosphate synthase (B7UJP3; by sequence model)
- Escherichia coli O139:H28 (strain E24377A / ETEC): dxs, 1-deoxy-D-xylulose-5-phosphate synthase (A7ZIH3; by sequence model)
- Escherichia coli O157:H7: dxs, 1-deoxy-D-xylulose-5-phosphate synthase (Q8XE76; by sequence model)
- Escherichia coli O157:H7 (strain EC4115 / EHEC): dxs, 1-deoxy-D-xylulose-5-phosphate synthase (B5Z3S5; by sequence model)
- Escherichia coli O17:K52:H18 (strain UMN026 / ExPEC): dxs, 1-deoxy-D-xylulose-5-phosphate synthase (B7N8X3; by sequence model)
- Escherichia coli O1:K1 / APEC: dxs, 1-deoxy-D-xylulose-5-phosphate synthase (A1A890; by sequence model)
- Escherichia coli O45:K1 (strain S88 / ExPEC): dxs, 1-deoxy-D-xylulose-5-phosphate synthase (B7MD78; by sequence model)
- Escherichia coli O6:H1 (strain CFT073 / ATCC 700928 / UPEC): dxs, 1-deoxy-D-xylulose-5-phosphate synthase (Q8FKB9; by sequence model)
- Escherichia coli O6:K15:H31 (strain 536 / UPEC): dxs, 1-deoxy-D-xylulose-5-phosphate synthase (Q0TKM1; by sequence model)
- Escherichia coli O7:K1 (strain IAI39 / ExPEC): dxs, 1-deoxy-D-xylulose-5-phosphate synthase (B7NJ77; by sequence model)
- Escherichia coli O8 (strain IAI1): dxs, 1-deoxy-D-xylulose-5-phosphate synthase (B7M3Q9; by sequence model)
- Escherichia coli O81 (strain ED1a): dxs, 1-deoxy-D-xylulose-5-phosphate synthase (B7MQD5; by sequence model)
- Escherichia coli O9:H4 (strain HS): dxs, 1-deoxy-D-xylulose-5-phosphate synthase (A7ZX72; by sequence model)
- Escherichia fergusonii (strain ATCC 35469 / DSM 13698 / CCUG 18766 / IAM 14443 / JCM 21226 / LMG 7866 / NBRC 102419 / NCTC 12128 / CDC 0568-73): dxs, 1-deoxy-D-xylulose-5-phosphate synthase (B7LMG7; by sequence model)
- Exiguobacterium artemiae (strain DSM 17290 / CCUG 55495 / CIP 109462 / JCM 13490 / 255-15) (Exiguobacterium sibiricum): dxs, 1-deoxy-D-xylulose-5-phosphate synthase (B1YLQ5; by sequence model)
- Francisella philomiragia subsp. philomiragia (strain ATCC 25017 / CCUG 19701 / FSC 153 / O#319-036): dxs, 1-deoxy-D-xylulose-5-phosphate synthase (B0U0B3; by sequence model)
- Francisella tularensis subsp. holarctica (strain FTNF002-00 / FTA): dxs, 1-deoxy-D-xylulose-5-phosphate synthase (A7NCA4; by sequence model)
- Francisella tularensis subsp. holarctica (strain LVS): dxs, 1-deoxy-D-xylulose-5-phosphate synthase (Q2A3D3; by sequence model)
- Francisella tularensis subsp. holarctica (strain OSU18): dxs, 1-deoxy-D-xylulose-5-phosphate synthase (Q0BLU9; by sequence model)
- Francisella tularensis subsp. mediasiatica (strain FSC147): dxs, 1-deoxy-D-xylulose-5-phosphate synthase (B2SGK5; by sequence model)
- Francisella tularensis subsp. novicida (strain ATCC 15482 / CCUG 33449 / U112): dxs, 1-deoxy-D-xylulose-5-phosphate synthase (A0Q6B9; by sequence model)
- Francisella tularensis subsp. tularensis (strain FSC 198): dxs, 1-deoxy-D-xylulose-5-phosphate synthase (Q14HJ1; by sequence model)
- Francisella tularensis subsp. tularensis (strain SCHU S4 / Schu 4): dxs, 1-deoxy-D-xylulose-5-phosphate synthase (Q5NG39; by sequence model)
- Francisella tularensis subsp. tularensis (strain WY96-3418): dxs, 1-deoxy-D-xylulose-5-phosphate synthase (A4IXW5; by sequence model)
- Frankia casuarinae (strain DSM 45818 / CECT 9043 / HFP020203 / CcI3): dxs, 1-deoxy-D-xylulose-5-phosphate synthase (Q2JDD9; by sequence model)
- Fusobacterium nucleatum subsp. nucleatum (strain ATCC 25586 / DSM 15643 / BCRC 10681 / CIP 101130 / JCM 8532 / KCTC 2640 / LMG 13131 / VPI 4355): dxs, 1-deoxy-D-xylulose-5-phosphate synthase (Q8R639; by sequence model)
- Geobacillus kaustophilus (strain HTA426): dxs, 1-deoxy-D-xylulose-5-phosphate synthase (Q75TB7; by sequence model)
- Geobacillus sp. (strain WCH70): dxs, 1-deoxy-D-xylulose-5-phosphate synthase (C5D467; by sequence model)
- Geobacillus thermodenitrificans (strain NG80-2): dxs, 1-deoxy-D-xylulose-5-phosphate synthase (A4IQR7; by sequence model)
- Geobacter metallireducens (strain ATCC 53774 / DSM 7210 / GS-15): dxs2, 1-deoxy-D-xylulose-5-phosphate synthase 2 (Q39RT4; by sequence model); dxs1, 1-deoxy-D-xylulose-5-phosphate synthase 1 (Q39UB1; by sequence model)
- Geobacter sulfurreducens (strain ATCC 51573 / DSM 12127 / PCA): dxs2, 1-deoxy-D-xylulose-5-phosphate synthase 2 (Q74CB0; by sequence model); dxs1, 1-deoxy-D-xylulose-5-phosphate synthase 1 (Q74FC3; by sequence model)
- Gillisella ampelina (strain ATCC BAA-846 / DSM 112012 / S4) (Agrobacterium vitis): dxs, 1-deoxy-D-xylulose-5-phosphate synthase (B9JSL2; by sequence model)
- Glaesserella parasuis serovar 5 (strain SH0165) (Haemophilus parasuis): dxs, 1-deoxy-D-xylulose-5-phosphate synthase (B8F3A4; by sequence model)
- Gloeobacter violaceus (strain ATCC 29082 / PCC 7421): dxs, 1-deoxy-D-xylulose-5-phosphate synthase (Q7NP63; by sequence model)
- Gloeothece citriformis (strain PCC 7424) (Cyanothece sp. (strain PCC 7424)): dxs, 1-deoxy-D-xylulose-5-phosphate synthase (B7KAF7; by sequence model)
- Gluconobacter oxydans (strain 621H) (Gluconobacter suboxydans): dxs, 1-deoxy-D-xylulose-5-phosphate synthase (Q5FUB1; by sequence model)
- Haemophilus ducreyi (strain 35000HP / ATCC 700724): dxs, 1-deoxy-D-xylulose-5-phosphate synthase (Q7VNP7; by sequence model)
- Haemophilus influenzae (strain 86-028NP): dxs, 1-deoxy-D-xylulose-5-phosphate synthase (Q4QKG6; by sequence model)
- Haemophilus influenzae (strain ATCC 51907 / DSM 11121 / KW20 / Rd): dxs, 1-deoxy-D-xylulose-5-phosphate synthase (P45205; by sequence model)
- Haemophilus influenzae (strain PittEE): dxs, 1-deoxy-D-xylulose-5-phosphate synthase (A5UC51; by sequence model)
- Haemophilus influenzae (strain PittGG): dxs, 1-deoxy-D-xylulose-5-phosphate synthase (A5UEV6; by sequence model)
- Hahella chejuensis (strain KCTC 2396): dxs, 1-deoxy-D-xylulose-5-phosphate synthase (Q2SA08; by sequence model)
- Halalkalibacterium halodurans (strain ATCC BAA-125 / DSM 18197 / FERM 7344 / JCM 9153 / C-125) (Bacillus halodurans): dxs, 1-deoxy-D-xylulose-5-phosphate synthase (Q9K971; by sequence model)
- Halothermothrix orenii (strain H 168 / OCM 544 / DSM 9562): dxs, 1-deoxy-D-xylulose-5-phosphate synthase (B8D2I3; by sequence model)
- Hamiltonella defensa subsp. Acyrthosiphon pisum (strain 5AT): dxs, 1-deoxy-D-xylulose-5-phosphate synthase (C4K6M7; by sequence model)
- Helicobacter hepaticus (strain ATCC 51449 / 3B1): dxs, 1-deoxy-D-xylulose-5-phosphate synthase (Q7VIJ7; by sequence model)
- Helicobacter pylori (strain ATCC 700392 / 26695) (Campylobacter pylori): dxs, 1-deoxy-D-xylulose-5-phosphate synthase (O25121; by sequence model)
- Helicobacter pylori (strain DSM 105292 / G27): dxs, 1-deoxy-D-xylulose-5-phosphate synthase (B5ZAB7; by sequence model)
- Helicobacter pylori (strain HPAG1): dxs, 1-deoxy-D-xylulose-5-phosphate synthase (Q1CUF6; by sequence model)
- Helicobacter pylori (strain J99 / ATCC 700824) (Campylobacter pylori J99): dxs, 1-deoxy-D-xylulose-5-phosphate synthase (Q9ZM94; by sequence model)
- Heliobacterium modesticaldum (strain ATCC 51547 / Ice1): dxs, 1-deoxy-D-xylulose-5-phosphate synthase (B0TEJ5; by sequence model)
- Histophilus somni (strain 129Pt) (Haemophilus somnus): dxs, 1-deoxy-D-xylulose-5-phosphate synthase (Q0I3G1; by sequence model)
- Histophilus somni (strain 2336) (Haemophilus somnus): dxs, 1-deoxy-D-xylulose-5-phosphate synthase (B0UUA4; by sequence model)
- Hyphomonas neptunium (strain ATCC 15444): dxs, 1-deoxy-D-xylulose-5-phosphate synthase (Q0C154; by sequence model)
- Idiomarina loihiensis (strain ATCC BAA-735 / DSM 15497 / L2-TR): dxs, 1-deoxy-D-xylulose-5-phosphate synthase (Q5QVE8; by sequence model)
- Jannaschia sp. (strain CCS1): dxs2, 1-deoxy-D-xylulose-5-phosphate synthase 2 (Q28W25; by sequence model); dxs1, 1-deoxy-D-xylulose-5-phosphate synthase 1 (Q28WA7; by sequence model)
- Kitasatospora griseola (Streptomyces griseolosporeus): dxs2, 1-deoxy-D-xylulose-5-phosphate synthase 2 (Q8VUR8; by sequence model); dxs1, 1-deoxy-D-xylulose-5-phosphate synthase 1 (Q9F1V2; by sequence model)
- Klebsiella pneumoniae subsp. pneumoniae (strain ATCC 700721 / MGH 78578): dxs, 1-deoxy-D-xylulose-5-phosphate synthase (A6T5F3; by sequence model)
- Klebsiella variicola (strain 342) (Klebsiella pneumoniae): dxs, 1-deoxy-D-xylulose-5-phosphate synthase (B5Y0X1; by sequence model)
- Kocuria rhizophila (strain ATCC 9341 / DSM 348 / NBRC 103217 / DC2201): dxs, 1-deoxy-D-xylulose-5-phosphate synthase (B2GJ56; by sequence model)
- Lachnoclostridium phytofermentans (strain ATCC 700394 / DSM 18823 / ISDg) (Clostridium phytofermentans): dxs, 1-deoxy-D-xylulose-5-phosphate synthase (A9KMB8; by sequence model)
- Laribacter hongkongensis (strain HLHK9): dxs, 1-deoxy-D-xylulose-5-phosphate synthase (C1DAW8; by sequence model)
- Lawsonia intracellularis (strain PHE/MN1-00): dxs, 1-deoxy-D-xylulose-5-phosphate synthase (Q1MRB3; by sequence model)
- Leifsonia xyli subsp. xyli (strain CTCB07): dxs, 1-deoxy-D-xylulose-5-phosphate synthase (Q6AFD5; by sequence model)
- Leptospira borgpetersenii serovar Hardjo-bovis (strain JB197): dxs, 1-deoxy-D-xylulose-5-phosphate synthase (Q04U59; by sequence model)
- Leptospira borgpetersenii serovar Hardjo-bovis (strain L550): dxs, 1-deoxy-D-xylulose-5-phosphate synthase (Q053M2; by sequence model)
- Leptospira interrogans serogroup Icterohaemorrhagiae serovar Lai (strain 56601): dxs, 1-deoxy-D-xylulose-5-phosphate synthase (Q8F153; by sequence model)
- Leptospira interrogans serogroup Icterohaemorrhagiae serovar copenhageni (strain Fiocruz L1-130): dxs, 1-deoxy-D-xylulose-5-phosphate synthase (Q72U01; by sequence model)
- Leptothrix cholodnii (strain ATCC 51168 / LMG 8142 / SP-6) (Leptothrix discophora (strain SP-6)): dxs, 1-deoxy-D-xylulose-5-phosphate synthase (B1Y2X5; by sequence model)
